MNXR182461: 4,4-dimethyl-5alpha-cholesta-8-en-3-beta-ol 4-monooxygenase

Reaction: 3 NADH + 2 H(+) + 4,4-dimethyl-5alpha-cholest-8-en-3beta-ol + 3 O2 = 4alpha-carboxy-4beta-methyl-5alpha-cholest-8-en-3beta-ol + 3 NAD(+) + 4 H2O
Mass and charge balanced.
Compounds:
- NADH (MNXM10; chebi:57945), C21H27N7O14P2, charge -2, SMILES NC(=O)C1=CN([C@@H]2O[C@H](COP(=O)([O-])OP(=O)([O-])OC[C@H]3O[C@@H](N4C=NC5=C4N=CN=C5N)[C@H](O)[C@@H]3O)[C@@H](O)[C@H]2O)C=CC1
- H(+) (MNXM1; mnx:PROTON), H, charge 1, SMILES [H+]
- 4,4-dimethyl-5alpha-cholest-8-en-3beta-ol (MNXM5534; chebi:87044), C29H50O, charge 0, SMILES CC(C)CCC[C@@H](C)[C@H]1CC[C@H]2C3=C(CC[C@]12C)[C@@]1(C)CC[C@H](O)C(C)(C)[C@@H]1CC3
- O2 (MNXM735438; chebi:15379), O2, charge 0, SMILES O=O
- 4alpha-carboxy-4beta-methyl-5alpha-cholest-8-en-3beta-ol (MNXM726067; chebi:87047), C29H47O3, charge -1, SMILES CC(C)CCC[C@@H](C)[C@H]1CC[C@H]2C3=C(CC[C@]12C)[C@@]1(C)CC[C@H](O)[C@@](C)(C(=O)[O-])[C@@H]1CC3
- NAD(+) (MNXM8; chebi:57540), C21H26N7O14P2, charge -1, SMILES NC(=O)C1=CC=C[N+]([C@@H]2O[C@H](COP(=O)([O-])OP(=O)([O-])OC[C@H]3O[C@@H](N4C=NC5=C4N=CN=C5N)[C@H](O)[C@@H]3O)[C@@H](O)[C@H]2O)=C1
- H2O (WATER; mnx:WATER), H2O, charge 0, SMILES [H]O[H]
EC numbers: 1.14.13.72 (Transferred entry: 1.14.18.9)

The same reaction in each source database:
- ModelSEED rxn37756 (4,4-dimethyl-5alpha-cholesta-8-en-3-beta-ol 4-monooxygenase; RXN-13711.c.araexp.NAD_NADH): 3 NADH + 3 O2 + 2 H+ + 4,4-Dimethyl-5alpha-cholesta-8-en-3beta-ol = 4 H2O + 3 NAD + 4alpha-carboxy-4beta-methyl-5alpha-cholesta-8-en-3beta-ol
